5 reactions in ModelSEED biochemistry, ordered through shared intermediates.

1. rxn00300 | GTP 7,8-8,9-dihydrolase (diphosphate-forming) | 3 H2O + GTP => PPi + Formate + 2 H+ + 2,5-Diamino-6-(5'-phosphoribosylamino)-4-pyrimidineone | EC 3.5.4.25
2. rxn47790 | unnamed reaction | 2,5-Diamino-6-(5'-phosphoribosylamino)-4-pyrimidineone => H2O + Dihydroneopterin phosphate | EC 4.2.1.160
3. rxn03168 | R04621 | H2O + Dihydroneopterin phosphate => Phosphate + Dihydroneopterin | EC 3.6.1.-; dG'0 -3.6 +/- 0.3 kcal/mol (eQuilibrator)
4. rxn02504 | 2-amino-4-hydroxy-6-(D-erythro-1,2,3-trihydroxypropyl)-7,8-dihydropteridine glycolaldehyde-lyase | Dihydroneopterin <=> Glycolaldehyde + 6-hydroxymethyl dihydropterin | EC 4.1.2.25
5. rxn02503 | ATP:2-amino-4-hydroxy-6-hydroxymethyl-7,8-dihydropteridine 6'-pyrophosphotransferase | ATP + 6-hydroxymethyl dihydropterin <=> AMP + H+ + 2-Amino-4-hydroxy-6-hydroxymethyl-7-8-dihydropteridinediphosphate | EC 2.7.6.3

Name of this MetaCyc pathway: 6-hydroxymethyl-dihydropterin diphosphate biosynthesis III (Chlamydia)
Classes: 6-Hydroxymethyl-Dihydropterin Diphosphate Biosynthesis; Folate Biosynthesis; Vitamin Biosynthesis; Cofactor, Prosthetic Group, Electron Carrier, and Vitamin Biosynthesis